Organism: Enterobacteriales
Source: RegPrecise 3
Regulator type: RNA regulatory element
Genomes: Salmonella typhimurium LT2 (8 genes); Yersinia pestis KIM (5 genes); Erwinia carotovora subsp. atroseptica SCRI1043 (8 genes); Photorhabdus luminescens subsp. laumondii TTO1 (7 genes); Klebsiella pneumoniae subsp. pneumoniae MGH 78578 (8 genes); Citrobacter koseri ATCC BAA-895 (8 genes); Serratia proteamaculans 568 (8 genes); Enterobacter sp. 638 (8 genes); Edwardsiella tarda EIB202 (8 genes); Escherichia coli str. K-12 substr. MG1655 (8 genes); Proteus mirabilis HI4320 (8 genes); Erwinia amylovora ATCC 49946 (8 genes)

Regulated gene orthologs, most conserved first:
- hisG (ATP phosphoribosyltransferase (EC 2.4.2.17)): 12 of 12 genomes (STM2071, y2620, ECA2582, plu1570, KPN_02475, CKO_00766, Spro_1616, Ent638_2631, ETAE_2275, b2019, PMI0665, EAM_2141)
- hisB (Histidinol-phosphatase (EC 3.1.3.15) / Imidazoleglycerol-phosphate dehydratase (EC 4.2.1.19)): 12 of 12 genomes (STM2074, y2623, ECA2585, plu1568, KPN_02478, CKO_00763, Spro_1613, Ent638_2634, ETAE_2278, b2022, PMI0662, EAM_2144)
- hisH (Imidazole glycerol phosphate synthase amidotransferase subunit (EC 2.4.2.-)): 12 of 12 genomes (STM2075, y2625, ECA2586, plu1567, KPN_02479, CKO_00762, Spro_1612, Ent638_2635, ETAE_2279, b2023, PMI0661, EAM_2145)
- hisD (Histidinol dehydrogenase (EC 1.1.1.23)): 11 of 12 genomes (STM2072, y2621, ECA2583, KPN_02476, CKO_00765, Spro_1615, Ent638_2632, ETAE_2276, b2020, PMI0664, EAM_2142)
- hisC (Histidinol-phosphate aminotransferase (EC 2.6.1.9)): 11 of 12 genomes (STM2073, y2622, ECA2584, KPN_02477, CKO_00764, Spro_1614, Ent638_2633, ETAE_2277, b2021, PMI0663, EAM_2143)
- hisA (Phosphoribosylformimino-5-aminoimidazole carboxamide ribotide isomerase (EC 5.3.1.16)): 11 of 12 genomes (STM2076, ECA2587, plu1566, KPN_02480, CKO_00761, Spro_1611, Ent638_2636, ETAE_2280, b2024, PMI0660, EAM_2146)
- hisF (Imidazole glycerol phosphate synthase cyclase subunit (EC 4.1.3.-)): 11 of 12 genomes (STM2077, ECA2588, plu1565, KPN_02481, CKO_00760, Spro_1610, Ent638_2637, ETAE_2281, b2025, PMI0659, EAM_2147)
- hisI (Phosphoribosyl-AMP cyclohydrolase (EC 3.5.4.19) / Phosphoribosyl-ATP pyrophosphatase (EC 3.6.1.31)): 11 of 12 genomes (STM2078, ECA2589, plu1564, KPN_02482, CKO_00759, Spro_1609, Ent638_2638, ETAE_2282, b2026, PMI0658, EAM_2148)
- hisDC (Histidinol dehydrogenase (EC 1.1.1.23) / Histidinol-phosphate aminotransferase (EC 2.6.1.9)): 1 of 12 genomes (plu1569)

Regulog: His_leader - Enterobacteriales
Biological process: Histidine biosynthesis
Regulator family: RF00514
